E2F transcription factor network
Signed pathway graph from NCI-PID. Organism: Homo sapiens.
Genes (59): APAF1, ATM, BRCA1, CASP7, CBX5, CCNA2, CCND3, CDC25A, CDC6, CDK2, CDKN1A, CDKN1B, CDKN2A, CDKN2C, CEBPA, DHFR, E2F1, E2F2, E2F3, E2F4, E2F5, E2F6, E2F7, HBP1, HDAC1, HIC1, KAT2B, MCL1, MCM3, MYBL2, MYC, ORC1, POLA1, PRMT5, RANBP1, RB1, RBBP4, RBBP8, RBL1, RRM1, RRM2, RYBP, SERPINE1, SIRT1, SMARCA2, SP1, SULT2A1, TFDP2, TFE3, TK1, TOPBP1, TP73, TRIM28, TRRAP, TYMS, UXT, WASF1, XRCC1, YY1

E2F6/DP represses transcription of (-) TK1; E2F1; RBBP8; CBX5; UXT; BRCA1; RBBP4
G1 phase of mitotic cell cycle activates transcription of (+) MCM3; Cyclin E; RBL1; CDKN2C; CDC25A; E2F1
G1/S transition of mitotic cell cycle activates transcription of (+) RANBP1; TK1; Cyclin E; POLA1; DHFR; CDC6
SP1 activates transcription of (+) RANBP1; TK1; CDKN2C; DHFR; CDKN1A; E2F1
DNA damage activates or gives rise to (+) E2F1/DP
DNA damage activates transcription of (+) HIC1; SIRT1; XRCC1
E2F3/DP activates transcription of (+) TK1; TYMS
E2F3/DP represses transcription of (-) p14ARF
S phase of mitotic cell cycle activates transcription of (+) CDC2; CCNA2; CASP7; CCND3; MYBL2
TRIM28 represses transcription of (-) SIRT1; CDKN1B; CCND3
RB1/E2F1-3/DP represses transcription of (-) MAD2; CASP7; RBL1
BRM activates or gives rise to (+) CDK2; CEBPA/BRM
CEBPA/CDK2 activates or gives rise to (+) CDK2; CEBPA/BRM
E2F4/DP2/GCN5 activates transcription of (+) MYC; E2F1
E2F7 represses transcription of (-) Cyclin E; CDC6
E2F7-8 represses transcription of (-) E2F1; APAF1
E2F4/DP2 is a complex of TFDP2, E2F4
E2F4/DP2 activates transcription of (+) DHFR
cell growth activates transcription of (+) E2F2; ORC1L
ATM activates or gives rise to (+) E2F1/DP
E2F1/DP activates or gives rise to (+) E2F1/DP
E2F1/DP activates transcription of (+) RANBP1; HIC1; E2F2; CCNA2; CASP7; TK1; RBL1; CDKN2C; SIRT1; CDC25A; DHFR; MAD2; E2F1; XRCC1; WASF1; carboxylesterase; p14ARF; APAF1; TP73; CDKN1B; SULT2A1; CDKN1A; RB1
E2F1/DP represses transcription of (-) MCL1
E2F1/DP/HDAC1 is a complex of TRIM28, HDAC1, E2F1/DP
SIRT1 represses transcription of (-) E2F1
RBL1 represses transcription of (-) RBL1
CDK2/Cyclin E1 activates or gives rise to (+) E2F5/DP
E2F5/DP activates or gives rise to (+) E2F5/DP
E2F5/DP/Cbp/p300 is a complex of Cbp/p300, E2F5/DP
E2F5/DP/Cbp/p300 activates transcription of (+) Cyclin E
E2F1-3/DP is a complex of DP, E2F1-3
E2F1-3/DP activates transcription of (+) MCM3; CDC2; Cyclin E; CCND3; ORC1L; MYC
E2F1-3/DP represses transcription of (-) uPA; SERPINE1
E2F2/DP/RYBP/YY1 activates transcription of (+) CDC6
E2F4/DP2/TRRAP activates transcription of (+) MYC
G2/M transition of mitotic cell cycle activates transcription of (+) MAD2
HBP1 represses transcription of (-) CDKN1A
E2F1/DP/PCAF is a complex of DNA damage, KAT2B, E2F1/DP
E2F1/DP/PCAF activates transcription of (+) TP73
PRMT5 represses transcription of (-) Cyclin E
RB1/E2F1-3/DP/HDAC1/RBBP4 represses transcription of (-) Cyclin E
RB1/E2F1/DP represses transcription of (-) p14ARF
E2F3/DP/RYBP/YY1 is a complex of RYBP/YY1, E2F3/DP
E2F3/DP/RYBP/YY1 activates transcription of (+) CDC6
E2F3/DP/TFE3 is a complex of TFE3, E2F3/DP
E2F3/DP/TFE3 activates transcription of (+) POLA1; RRM2; RRM1
E2F1/DP/TopBP1 is a complex of TOPBP1, E2F1/DP
E2F1/DP/TopBP1 represses transcription of (-) p14ARF
p14ARF promotes (+) proteasomal ubiquitin-dependent protein catabolic process (process)
aging activates or gives rise to (+) CEBPA/BRM
CEBPA/BRM/RB1/E2F4 is a complex of E2F4, RB1, CEBPA/BRM
CEBPA/BRM/RB1/E2F4 represses transcription of (-) MYC
histone deacetylase activity activates transcription of (+) E2F1
E2F4/DP2/p107-p130 is a complex of p107-p130, TFDP2, E2F4
E2F4/DP2/p107-p130 represses transcription of (-) CDC2; DHFR; BRCA1; CDC25A; MYBL2; MAD2
E2F4/DP2/p107-p130/HDAC1 is a complex of HDAC1, E2F4/DP2/p107-p130
E2F4/DP2/p107-p130/HDAC1 represses transcription of (-) E2F1
E2F1 promotes (+) proteasomal ubiquitin-dependent protein catabolic process (process)
MYBL2 activates transcription of (+) CDC2
response to hypoxia activates transcription of (+) BRCA1